Organism: Homo sapiens
Assembly: Heterotetramer

Components:
CASP1 processed chain (Caspase-1, UniProt P29466-PRO_0000004522), 2 copies
CASP1 processed chain (Caspase-1, UniProt P29466-PRO_0000004524), 2 copies

EC: 3.4.22.36
Reactome: R-HSA-448695
PDB structures: 2fqq, 6pzp, 5mmv, 5mtk, 6f6r, 1bmq, 1ice, 1rwk, 1rwm, 1rwn, 1rwo, 1rwp, 1rwv, 1rww, 1rwx, 1sc1, 1sc3, 1sc4, 2h48, 2h4w, 2h4y, 2h51, 2h54, 2hbq, 2hbr, 2hby, 2hbz, 3d6f, 3d6h, 3d6m, 3ns7
Evidence: physical interaction evidence used in manual assertion (ECO:0000353); wwpdb:1ibc
References: PMID 15296730, PMID 7721861, PMID 22764097

Complex: Caspase-1 complex
Complex Portal accession: CPX-952
Also called: Interleukin-1beta-converting enzyme complex; ICE complex; Active CASP1; Active Caspase-1

A pro-inflammatory thiol protease complex that is activated in response to pathogen infections and toxins. Primarily acts in monocytes and macrophages. Activation by autocatalytic cleavage is an ATP-dependent reaction and occurs within an activation platform, the Inflammasome (CPX-4141, CPX-4082, CPX-4144, CPX-4142 and CPX-4143). Once activated, it has a strict requirement for an Asp residue at position P1 and preferred cleavage sequence of Asp-Glu-Val-Asp-|-. It cleaves interleukins 1beta (IL1B, P01584) and IL18 (Q14116) between an Asp and an Ala, releasing the mature cytokines which are involved in a variety of inflammatory processes. Cleaves and activates sterol regulatory element binding proteins (SREBPs). Related to, but independent of, IL1B activation it is also involved in pyroptosis of macrophages, a special case of cell death, associated with infection by intracellular pathogens where it cleaves GSDMD (P57764). However, as a side effect of pyroptosis active IL1B is often released form the dead cells and therefore some link exists between both activities. While primarily a pro-inflammatory caspase it can also promote apoptosis in non-immune cells, especially in response to brain, kidney and renal cell injury. Caspase-1-deficient mice are protected from several acute and chronic inflammatory diseases, including sepsis and colitis.

Properties: Heterotetramer consists of two anti-parallel arranged heterodimers, each one formed by a 20 kDa (p20) and a 10 kDa (p10) subunit. May also form linear polymers via CARD domain.

Gene Ontology: pattern recognition receptor signaling pathway (GO:0002221); pyroptosis (GO:0070269); positive regulation of neuron apoptotic process (GO:0043525); positive regulation of interleukin-1 beta production (GO:0032731); positive regulation of release of cytochrome c from mitochondria (GO:0090200); caspase complex (GO:0008303); cytoplasm (GO:0005737); positive regulation of inflammatory response (GO:0050729); extracellular space (GO:0005615); cysteine-type endopeptidase activity (GO:0004197)